MNXR201842: reaction in the MetaNetX namespace

Reaction: FMN (MNXM1364148) [side 1] + AMP (MNXM728294) [side 2] = FMN (MNXM1364148) [side 2] + AMP (MNXM728294) [side 1]
Mass and charge balanced. Transport between compartments.
Compounds:
- FMN (MNXM1364148; chebi:58210), C17H18N4O9P, charge -3, SMILES CC1=C(C)C=C2C(=C1)N=C1C(=O)[N-]C(=O)N=C1N2C[C@H](O)[C@H](O)[C@H](O)COP(=O)([O-])[O-]
- AMP (MNXM728294; chebi:456215), C10H12N5O7P, charge -2, SMILES NC1=NC=NC2=C1N=CN2[C@@H]1O[C@H](COP(=O)([O-])[O-])[C@@H](O)[C@H]1O

The same reaction in each source database:
- Rhea 73091: FMN(in) + AMP(out) = FMN(out) + AMP(in)
